SBML model, repository NIB-SI/skm-pss-adapters: output-no-genes (part 7 of 8)

530. rx00682 (non-covalent binding): ABCF1[AT5G60790] + VPg [cytoplasm] (s_VPg_cyt_p) => ABCF1|VPg
   note:To gain insights about the interaction between potyviral NIa and the host cell during infection, we constructed Tobacco etch virus (TEV, genus Potyvirus) infectious clones in which the VPg or the NIaPro domains of NIa were tagged with the affinity polypeptide Twin-Strep-tag and identified the host proteins targeted by the viral proteins by affinity purification followed by mass spectrometry analysis (AP-MS).
531. rx00850: (nothing) => NAC019[AT1G52890] [cytoplasm]
   modifier: AREB/ABF[AT1G45249,AT1G49720,AT3G19290,AT4G34000] [cytoplasm] (s_AREBABF_cyt_pa)
   note:Promoter fragments of the NAC072, NAC019, and NAC055 genes contain ABRE motifs, and was bound either ABF3 or ABF4 according to yeast one-hybrid assays
532. rx00851: MPK3,6[AT2G43790,AT3G45640] [cytoplasm] (s_MPK36_cyt_p) => MPK3,6[AT2G43790,AT3G45640] [cytoplasm] (s_MPK36_cyt_pa)
   modifier: Heat
   note:MPK6 is activated by heat stress
533. rx00852: (nothing) => NAC055[AT3G15500] [cytoplasm]
   modifier: MYB2[AT2G47190]
   note:Members of a MYB TF family group, MYB2, MYB21, MYB108, MYB112 and MYB116, bound to the promoters of all three NAC genes
534. rx00292 (non-covalent binding): DELLA[AT1G14920,AT1G66350,AT2G01570,AT3G03450,AT5G17490] [nucleus] (s_DELLA_nuc_p) + GA|GID1 => DELLA|GA|GID1
535. rx00683 (non-covalent binding): CLPR3[AT1G09130] + VPg [cytoplasm] (s_VPg_cyt_p) => CLPR3|VPg
   note:To gain insights about the interaction between potyviral NIa and the host cell during infection, we constructed Tobacco etch virus (TEV, genus Potyvirus) infectious clones in which the VPg or the NIaPro domains of NIa were tagged with the affinity polypeptide Twin-Strep-tag and identified the host proteins targeted by the viral proteins by affinity purification followed by mass spectrometry analysis (AP-MS).
536. rx00853: (nothing) => ACS[AT1G01480,AT2G22810,AT3G49700,AT3G61510,AT4G08040,AT4G11280,AT4G26200,AT4G37770,AT5G65800] [cytoplasm] (s_ACS_cyt_p)
   modifier: ABI4[AT2G40220] [cytoplasm] (s_ABI4_cyt_pa)
   note:ABI4 directly interacts with the promoter elements to repress the expression of ACS4, ACS8, and ACO2
537. rx00122 (non-covalent binding): ESP[AT1G54040] + WRKY53[AT4G23810] => ESP|WRKY53
538. rx00854: (nothing) => NAC019[AT1G52890] [cytoplasm]
   modifier: MYB2[AT2G47190]
   note:MYB2 was predicted to influence the expression of ANAC019 and ANAC055
539. rx00495: (nothing) => XTH[AT5G57560,PGSC0003DMG402010918]
   modifier: BZR2[AT1G19350] [nucleus] (s_BZR2_nuc_pa)
   KEGG k14503
   note:-
540. rx00685: (nothing) => ACT[AT5G61160]
   modifier: ORA59[AT1G06160] [nucleus] (s_ORA59_nuc_g)
   note:ORA59 transactivates AtACT and ORA59 promoter activities in protoplast transient expression assays
541. rx00855: (nothing) => ACO[AT1G05010,AT1G12010,AT1G62380,AT1G77330,AT2G19590,SOTUB07G018820.1.1] [cytoplasm] (s_ACO_cyt_p)
   modifier: ABI4[AT2G40220] [cytoplasm] (s_ABI4_cyt_pa)
   note:ABI4 directly interacts with the promoter elements to repress the expression of ACS4, ACS8, and ACO2
542. rx00496: (nothing) => CYCD3-3[AT3G50070]
   modifier: BZR2[AT1G19350] [nucleus] (s_BZR2_nuc_pa)
   KEGG k14503
   note:-
543. rx00686 (non-covalent binding): psbB[ATCG00680] + VPg [cytoplasm] (s_VPg_cyt_p) => PSBB|VPg
   note:To gain insights about the interaction between potyviral NIa and the host cell during infection, we constructed Tobacco etch virus (TEV, genus Potyvirus) infectious clones in which the VPg or the NIaPro domains of NIa were tagged with the affinity polypeptide Twin-Strep-tag and identified the host proteins targeted by the viral proteins by affinity purification followed by mass spectrometry analysis (AP-MS).
544. rx00696 (biochemical reaction): MeJA => JA [cytoplasm]
   modifier: MES10[AT3G50440]
   note:Overall, these results tell us that the substrate specificity and productivity of the MES10 on MeJA was considerably higher than other tested enzymes, indicating that MES10 is the AtMJE, an enzyme responsible for the specific hydrolysis of MeJA in Arabidopsis.
545. rx00856: HSF[AT2G26150] [cytoplasm] (s_HSF_cyt_p) => HSF[AT2G26150] [cytoplasm] (s_HSF_cyt_pa)
   modifier: MPK3,6[AT2G43790,AT3G45640] [cytoplasm] (s_MPK36_cyt_pa)
   note:MPK6 phosphorylates HsfA2
546. rx00857: (nothing) => NAC055[AT3G15500] [cytoplasm]
   modifier: ORA59[AT1G06160] [cytoplasm]
   note:Y1H assays identify TFs that interact with ANAC019, ANAC055 and ANAC072 promoters
547. rx00754 (biochemical reaction): IAA [cytoplasm] => oxIAA
   modifier: DAO1[AT1G14130]
   KEGG r12501
   note:DIOXYGENASE FOR AUXIN OXIDATION 1 (DAO1) catalyzes formation of oxIAA in vitro and in vivo and that this mechanism regulates auxin homeostasis and plant growth
548. rx00858: (nothing) => NAC019[AT1G52890] [cytoplasm]
   modifier: ORA59[AT1G06160] [cytoplasm]
   note:Y1H assays identify TFs that interact with ANAC019, ANAC055 and ANAC072 promoters
549. rx00638 (non-covalent binding): 6K2 + VPg [cytoplasm] (s_VPg_cyt_p) => 6K2|VPg
   note:In the present study, experiments were carried out to detect protein–protein interactions of the PPV proteins in Nicotiana benthamiana cells.
550. rx00859: (nothing) => NAC072[AT4G27410] [cytoplasm]
   modifier: ORA59[AT1G06160] [cytoplasm]
   note:Y1H assays identify TFs that interact with ANAC019, ANAC055 and ANAC072 promoters
551. rx00860: (nothing) => NAC055[AT3G15500] [cytoplasm]
   modifier: HY5[AT5G11260] [cytoplasm] (s_HY5_cyt_pa)
   note:Y1H assays identify TFs that interact with ANAC019, ANAC055 and ANAC072 promoters
552. rx00626 (non-covalent binding): AGO7[AT1G69440] + MIR390[AT2G38325,AT5G58465] [cytoplasm] (s_MIR390_cyt_mi) => RISC - miR390
   note:AGO7 is uniquely associated with miR390
553. rx00861 (non-covalent binding): CBL2[AT5G55990] + Ca2+ [cytoplasm] => CBL2|Ca2+
   note:Both GSTCBL2 and GST-CBL3, but not the GST control, were able to bind Ca2+, confirming that CBL2 and CBL3 are indeed Ca2+-binding proteins that can function as calcium sensors
554. rx00755: (nothing) => UGT79B2[AT4G27560]
   modifier: DREB1B[AT4G25490]
   note:UGT79B2 and UGT79B3 are involved in cold stress response under the regulation of CBF1
555. rx00627 (non-covalent binding): PORB[AT4G27440] + VPg [cytoplasm] (s_VPg_cyt_p) => PORB|VPg
   note:VPg or the NIaPro domains of NIa were tagged with the affinity polypeptide Twin-Strep-tag and identified the host proteins targeted by the viral proteins by affinity purification followed by mass spectrometry analysis (AP-MS).
556. rx00756: (nothing) => UGT79B3[AT4G27570]
   modifier: DREB1B[AT4G25490]
   note:UGT79B2 and UGT79B3 are involved in cold stress response under the regulation of CBF1
557. rx00862 (non-covalent binding): CBL3[AT4G26570] + Ca2+ [cytoplasm] => CBL3|Ca2+
   note:Both GST-CBL2 and GST-CBL3, but not the GST control, were able to bind Ca2+, confirming that CBL2 and CBL3 are indeed Ca2+-binding proteins that can function as calcium sensors
558. rx00628 (non-covalent binding): PORA[AT5G54190] + VPg [cytoplasm] (s_VPg_cyt_p) => PORA|VPg
   note:To gain insights about the interaction between potyviral NIa and the host cell during infection, we constructed Tobacco etch virus (TEV, genus Potyvirus) infectious clones in which the VPg or the NIaPro domains of NIa were tagged with the affinity polypeptide Twin-Strep-tag and identified the host proteins targeted by the viral proteins by affinity purification followed by mass spectrometry analysis (AP-MS).
559. rx00757 (biochemical reaction): 12-OH-JA-Ile => 12-OH-JA
   modifier: IAR[AT1G51760,AT1G68100]
   note:IAR3 can also generate TA [tuberonic acid] by cleaving 12OH-JA-Ile
560. rx00758: (nothing) => WRKY70[AT3G56400] [cytoplasm] (s_WRKY70_cyt_p)
   modifier: SARD1[AT1G73805] [cytoplasm]
   note:Quantitative PCR analysis of the DNA immunoprecipitated by the anti-HA antibody confirmed that WRKY70 is a binding target of SARD1
561. rx00863: (nothing) => NAC072[AT4G27410] [cytoplasm]
   modifier: DREB1D[AT5G51990]
   note:CBF4 is predicted to regulate ANAC072 expression
562. rx00759: (nothing) => WRKY70[AT3G56400] [cytoplasm] (s_WRKY70_cyt_p)
   modifier: CBP60G[AT5G26920] [cytoplasm]
   note:To determine whether WRKY70 is also a binding target of CBP60g, we carried out ChIP-PCR experiments on transgenic plants expressing a CBP60g-HA fusion protein under its own promoter using the anti-HA antibody. As shown in Fig. 2b, CBP60g is also targeted to the promoter region of WRKY70.
563. rx00629 (non-covalent binding): FBA8[AT3G52930] + VPg [cytoplasm] (s_VPg_cyt_p) => FBA8|VPg
   note:To gain insights about the interaction between potyviral NIa and the host cell during infection, we constructed Tobacco etch virus (TEV, genus Potyvirus) infectious clones in which the VPg or the NIaPro domains of NIa were tagged with the affinity polypeptide Twin-Strep-tag and identified the host proteins targeted by the viral proteins by affinity purification followed by mass spectrometry analysis (AP-MS).
564. rx00570: ARR-A[AT1G10470,AT1G19050,AT1G59940,AT1G74890,AT2G40670,AT2G41310,AT3G48100,AT3G56380,AT3G57040,AT5G62920] [nucleus] (s_ARRA_nuc_p) => ARR-A[AT1G10470,AT1G19050,AT1G59940,AT1G74890,AT2G40670,AT2G41310,AT3G48100,AT3G56380,AT3G57040,AT5G62920] [nucleus] (s_ARRA_nuc_pa)
   modifier: SNRK2[AT1G10940,AT1G78290,AT4G33950,SOTUB02G032470.1.1] [cytoplasm] (s_SNRK2_cyt_pa)
   note:SnRK2-mediated phosphorylation of the Type- A ARABIDOPSIS RESPONSE REGULATOR 5 (ARR5), a negative regulator of cytokinin signalling, promotes its protein stability, thereby downregulating cytokinin responses during drought stress
565. rx00760: (nothing) => EDS5[AT4G39030] [cytoplasm]
   modifier: SARD1[AT1G73805] [cytoplasm]
   note:ChIP-PCR experiments confirmed that SARD1 is targeted to the promoter region of EDS5
566. rx00761: (nothing) => EDS5[AT4G39030] [cytoplasm]
   modifier: CBP60G[AT5G26920] [cytoplasm]
   note:Further ChIP-PCR analysis showed that CBP60g also binds to the promoter region of EDS5
567. rx00630 (non-covalent binding): GSTF9[AT2G30860] + VPg [cytoplasm] (s_VPg_cyt_p) => GSTF9|VPg
   note:VPg or the NIaPro domains of NIa were tagged with the affinity polypeptide Twin-Strep-tag and identified the host proteins targeted by the viral proteins by affinity purification followed by mass spectrometry analysis (AP-MS).
568. rx00864: SRK2D[AT3G50500] [cytoplasm] (s_SRK2D_cyt_pa) => SRK2D[AT3G50500] [cytoplasm] (s_SRK2D_cyt_p)
   modifier: SPCH[AT5G53210]
   note:SnRK2.2/2.3/2.6 directly interact and phosphorylate SPCH at distinct residues
569. rx00762: (nothing) => NPR1[AT1G64280] [cytoplasm] (s_NPR1_cyt_p)
   modifier: SARD1[AT1G73805] [cytoplasm]
   note:Another candidate target gene of SARD1 identified by ChIP-seq is NPR1, which encodes a putative SA receptor11. A peak with a height of 163 was identified ∼100 bp upstream of the translation start site of NPR1 (Table 1). Binding of SARD1 to the promoter region of NPR1 was confirmed by ChIP-PCR
570. rx00218 (non-covalent binding): HC-Pro [cytoplasm] (s_HCPro_cyt_p) + EDF2[AT1G68840] => EDF2|HC-Pro
571. rx00763: (nothing) => NPR1[AT1G64280] [cytoplasm] (s_NPR1_cyt_p)
   modifier: CBP60G[AT5G26920] [cytoplasm]
   note:As shown in Fig. 3e, CBP60g is also targeted to the promoter region of NPR1
572. rx00497: MPK3,6[AT2G43790,AT3G45640] [cytoplasm] (s_MPK36_cyt_p) => MPK3,6[AT2G43790,AT3G45640] [cytoplasm] (s_MPK36_cyt_pa)
   modifier: MPK4,5[AT1G51660,AT3G21220] [cytoplasm] (s_MPK45_cyt_pa)
   KEGG k14512
   note:The results showed that constitutively active MKK4 and MKK5 (MKK4a and MKK5a, respectively) were equally effective at activating MPK3 and MPK6
573. rx00865: SRK2I[AT5G66880] [cytoplasm] (s_SRK2I_cyt_pa) => SRK2I[AT5G66880] [cytoplasm] (s_SRK2I_cyt_p)
   modifier: SPCH[AT5G53210]
   note:SnRK2.2/2.3/2.6 directly interact and phosphorylate SPCH at distinct residues
574. rx00631 (non-covalent binding): VPg [cytoplasm] (s_VPg_cyt_p) + HUP54[AT4G27450] => HUP54|VPg
   note:VPg or the NIaPro domains of NIa were tagged with the affinity polypeptide Twin-Strep-tag and identified the host proteins targeted by the viral proteins by affinity purification followed by mass spectrometry analysis (AP-MS).
575. rx00866: SNRK2[AT1G10940,AT1G78290,AT4G33950,SOTUB02G032470.1.1] [cytoplasm] (s_SNRK2_cyt_pa) => SNRK2[AT1G10940,AT1G78290,AT4G33950,SOTUB02G032470.1.1] [cytoplasm] (s_SNRK2_cyt_p)
   modifier: SPCH[AT5G53210]
   note:SnRK2.2/2.3/2.6 directly interact and phosphorylate SPCH at distinct residues
576. rx00219 (non-covalent binding): CML[AT1G66410,AT3G01830,AT4G20780,SOTUB02G034770.1.1] [cytoplasm] (s_CML_cyt_pa) + HC-Pro [cytoplasm] (s_HCPro_cyt_p) => CML|HC-Pro
577. rx00500 (non-covalent binding): NPR1[AT1G64280] [nucleus] (s_NPR1_nuc_pa) + WRKY6,18[AT4G31800] [cytoplasm] => NPR1|WRKY18
   modifier: SA [cytoplasm]
   note:The Interaction between NPR1 and WRKY18 Is Enhanced by SA
578. rx00517 (transport): IsoChor [chloroplast] => IsoChor [cytoplasm]
   modifier: EDS5[AT4G39030] [chloroplast]
   note: ENHANCED DISEASE SUSCEPTIBILITY5, exports isochorismate from the plastid to the cytosol
579. rx00764: (nothing) => FMO1[AT1G19250]
   modifier: SARD1[AT1G73805] [cytoplasm]
   note:In addition to EDS5 and NPR1, three other genes required for SAR, FMO1, ALD1 and PBS3, were identified as candidate target genes of SARD1 from the ChIP-seq data. The height of the peaks identified in the promoter regions of FMO1, ALD1 and PBS3 are 99, 138 and 199, respectively (Table 1). Binding of SARD1 to the promoters of these three genes was confirmed by ChIP-PCR experiments
580. rx00765 (non-covalent binding): RBOHB [SOLYC03G117980.3.1] + ROP9[SOLYC03G114070.3.1] => ROP9|SlRBOHB
   note:ROP9 Interacts with SlRBOHB in Yeast and in Plants.
581. rx00501 (non-covalent binding): CDK[AT5G63610] [nucleus] (s_CDK_nuc_p) + NPR1[AT1G64280] [nucleus] (s_NPR1_nuc_pa) => CDK|NPR1
   modifier: SA [cytoplasm]
   note:SA Promotes the Interaction between NPR1 and CDK8
582. rx00532 (biochemical reaction): CA [peroxisome] => CA-CoA
   modifier: BZO1[AT1G65880]
   note:Our results indicate that CA is [...] activated by BZO1 to produce cinnamoyl-CoA for β-oxidation.
583. rx00867: (nothing) => NPF3.1[PGSC0003DMG400025395]
   modifier: CDF1[PGSC0003DMG400018408,SOLTU.DM.05G005140.1] [cytoplasm]
   note:StCDF1 directly represses expression of NITRATE REDUCTASE (NR/NIA), which catalyses the first reduction step in nitrate assimilation, and is encoded by a single potato locus
584. rx00087 (non-covalent binding): EDS1[AT3G48090] [nucleus] + PAD4[AT3G52430] [nucleus] => EDS1|PAD4
585. rx00502 (non-covalent binding): WRKY6,18[AT4G31800] [cytoplasm] + CDK[AT5G63610] [nucleus] (s_CDK_nuc_p) => CDK|WRKY6,18
   note:Taken together, these data indicate that CDK8 interacts with WRKY6 and WRKY18.
586. rx00766: (nothing) => ALD1[AT2G13810]
   modifier: SARD1[AT1G73805] [cytoplasm]
   note:In addition to EDS5 and NPR1, three other genes required for SAR, FMO1, ALD1 and PBS3, were identified as candidate target genes of SARD1 from the ChIP-seq data. The height of the peaks identified in the promoter regions of FMO1, ALD1 and PBS3 are 99, 138 and 199, respectively (Table 1). Binding of SARD1 to the promoters of these three genes was confirmed by ChIP-PCR experiments (Fig. 4a).
587. rx00531 (transport): CA [cytoplasm] => CA [peroxisome]
   modifier: CTS[AT4G39850] [peroxisome]
   note:Our results indicate that CA [trans-cinnamic acid] is also imported into peroxisomes via CTS
588. rx00767: (nothing) => PBS3[AT5G13320] [cytoplasm] (s_PBS3_cyt_p)
   modifier: SARD1[AT1G73805] [cytoplasm]
   note:In addition to EDS5 and NPR1, three other genes required for SAR, FMO1, ALD1 and PBS3, were identified as candidate target genes of SARD1 from the ChIP-seq data. The height of the peaks identified in the promoter regions of FMO1, ALD1 and PBS3 are 99, 138 and 199, respectively (Table 1). Binding of SARD1 to the promoters of these three genes was confirmed by ChIP-PCR experiments (Fig. 4a).
589. rx00632 (non-covalent binding): VPg [cytoplasm] (s_VPg_cyt_p) + VDAC2[AT5G67500] => VDAC2|VPg
   note:VPg or the NIaPro domains of NIa were tagged with the affinity polypeptide Twin-Strep-tag and identified the host proteins targeted by the viral proteins by affinity purification followed by mass spectrometry analysis (AP-MS).
590. rx00868: (nothing) => NR[NITRATE REDUCTASE]
   modifier: CDF1[PGSC0003DMG400018408,SOLTU.DM.05G005140.1] [cytoplasm]
   note:StCDF1 directly represses expression of NITRATE REDUCTASE (NR/NIA), which catalyses the first reduction step in nitrate assimilation, and is encoded by a single potato locus
591. rx00090 (non-covalent binding): MPK3,6[AT2G43790,AT3G45640] [cytoplasm] (s_MPK36_cyt_pa) + EDS1|PAD4 => EDS1|MPK3|PAD4
592. rx00768: (nothing) => FMO1[AT1G19250]
   modifier: CBP60G[AT5G26920] [cytoplasm]
   note:Three other genes required for SAR, FMO1, ALD1 and PBS3, were identified as candidate target genes of SARD1 from the ChIP-seq data. Further ChIP-PCR analysis showed that CBP60g also binds to the promoters of these genes (Fig. 4b).
593. rx00869 (transport): Ca2+ [cytoplasm] => Ca2+ [vacuole]
   modifier: CAX1[AT2G38170]
   note:CAX1/3-mediated vacuolar sequestration as a major mechanism for [Ca2+]cyt homeostasis in response to fluctuating external Ca2+ levels
594. rx00769: (nothing) => ALD1[AT2G13810]
   modifier: CBP60G[AT5G26920] [cytoplasm]
   note:Three other genes required for SAR, FMO1, ALD1 and PBS3, were identified as candidate target genes of SARD1 from the ChIP-seq data. Further ChIP-PCR analysis showed that CBP60g also binds to the promoters of these genes (Fig. 4b).
595. rx00504 (non-covalent binding): CDK[AT5G63610] [nucleus] (s_CDK_nuc_p) + TGA2,5,6[AT3G12250,AT5G06950,AT5G06960] => CDK|TGA2,5,6
   note:We found that HA-CDK8 coimmunoprecipitated with TGA5-GFP and TGA7-GFP but not with the GFP control (Fig. 7B), confirming that TGA5 and TGA7 interact with CDK8 in planta.
596. rx00770: (nothing) => PBS3[AT5G13320] [cytoplasm] (s_PBS3_cyt_p)
   modifier: CBP60G[AT5G26920] [cytoplasm]
   note:Three other genes required for SAR, FMO1, ALD1 and PBS3, were identified as candidate target genes of SARD1 from the ChIP-seq data. Further ChIP-PCR analysis showed that CBP60g also binds to the promoters of these genes (Fig. 4b).
597. rx00870 (transport): Ca2+ [cytoplasm] => Ca2+ [vacuole]
   modifier: CAX3[AT3G51860]
   note:CAX1/3-mediated vacuolar sequestration as a major mechanism for [Ca2+]cyt homeostasis in response to fluctuating external Ca2+ levels
598. rx00771: (nothing) => EDS1[AT3G48090] [cytoplasm] (s_EDS1_cyt_p)
   modifier: SARD1[AT1G73805] [cytoplasm]
   note:ChIP-PCR experiments showed that SARD1 was targeted to the promoter regions of EDS1 and PAD4
599. rx00772: (nothing) => PAD4[AT3G52430] [cytoplasm]
   modifier: SARD1[AT1G73805] [cytoplasm]
   note:ChIP-PCR experiments showed that SARD1 was targeted to the promoter regions of EDS1 and PAD4
600. rx00664 (non-covalent binding): VPg [cytoplasm] (s_VPg_cyt_p) + SERPIN1[AT1G47710] => SERPIN1|VPg
   note:To gain insights about the interaction between potyviral NIa and the host cell during infection, we constructed Tobacco etch virus (TEV, genus Potyvirus) infectious clones in which the VPg or the NIaPro domains of NIa were tagged with the affinity polypeptide Twin-Strep-tag and identified the host proteins targeted by the viral proteins by affinity purification followed by mass spectrometry analysis (AP-MS).
601. rx00505: PIF3,4[AT1G09530,SOTUB07G016670.1.1] [nucleus] (s_PIF34_nuc_pa) => PIF3,4[AT1G09530,SOTUB07G016670.1.1] [nucleus] (s_PIF34_nuc_p)
   modifier: DELLA[AT1G14920,AT1G66350,AT2G01570,AT3G03450,AT5G17490] [nucleus] (s_DELLA_nuc_pa)
   note:Both sequestration and degradation of PIF3 by DELLAs reduced the binding activity of PIF3 to its target genes.
602. rx00773: (nothing) => EDS1[AT3G48090] [cytoplasm] (s_EDS1_cyt_p)
   modifier: CBP60G[AT5G26920] [cytoplasm]
   note:CBP60g is also targeted to the promoters of EDS1 and PAD4, but not NDR1 (Fig. 5b). These data suggest that induction of EDS1 and PAD4 following pathogen infection is directly regulated by SARD1 and CBP60g.
603. rx00537 (transport): BA [peroxisome] => BA [cytoplasm]
   note:Whether benzoyl-CoA is ultimately exported from the peroxisome or is acted upon by a thioesterase to produce BA for export is unknown, although it is generally argued that CoA esters are not exported, since this could deplete the peroxisomal pools of CoA
604. rx00774: (nothing) => PAD4[AT3G52430] [cytoplasm]
   modifier: CBP60G[AT5G26920] [cytoplasm]
   note:CBP60g is also targeted to the promoters of EDS1 and PAD4, but not NDR1 (Fig. 5b). These data suggest that induction of EDS1 and PAD4 following pathogen infection is directly regulated by SARD1 and CBP60g.
605. rx00871: (nothing) => ORE1SO2[SOLTU.DM.02G031550]
   modifier: CDF1[PGSC0003DMG400018408,SOLTU.DM.05G005140.1] [cytoplasm]
   note:StCDF1 binds to and represses the expression of a positive senescence regulator, StORE1S02
606. rx00633 (non-covalent binding): VPg [cytoplasm] (s_VPg_cyt_p) + PSBR[AT1G79040] => PSBR|VPg
   note:VPg or the NIaPro domains of NIa were tagged with the affinity polypeptide Twin-Strep-tag and identified the host proteins targeted by the viral proteins by affinity purification followed by mass spectrometry analysis (AP-MS).
607. rx00872: JAZ[AT1G17380,AT1G19180,AT1G30135,AT1G48500,AT1G70700,AT1G72450,AT1G74950,AT2G34600,AT3G17860,AT3G43440,AT5G13220,AT5G20900] [cytoplasm] (s_JAZ_cyt_pa) => JAZ[AT1G17380,AT1G19180,AT1G30135,AT1G48500,AT1G70700,AT1G72450,AT1G74950,AT2G34600,AT3G17860,AT3G43440,AT5G13220,AT5G20900] [cytoplasm] (s_JAZ_cyt_p)
   modifier: JAM[AT1G01260,AT2G46510,AT4G16430] [cytoplasm] (s_JAM_cyt_pa)
   note:bHLH003, bHLH013 and bHLH017 are new targets of JAZ repressors
608. rx00873: JAZ[AT1G17380,AT1G19180,AT1G30135,AT1G48500,AT1G70700,AT1G72450,AT1G74950,AT2G34600,AT3G17860,AT3G43440,AT5G13220,AT5G20900] [cytoplasm] (s_JAZ_cyt_pa) => JAZ[AT1G17380,AT1G19180,AT1G30135,AT1G48500,AT1G70700,AT1G72450,AT1G74950,AT2G34600,AT3G17860,AT3G43440,AT5G13220,AT5G20900] [cytoplasm] (s_JAZ_cyt_p)
   modifier: JAM[AT1G01260,AT2G46510,AT4G16430] [cytoplasm] (s_JAM_cyt_pa)
   note:bHLH003, bHLH013 and bHLH017 are new targets of JAZ repressors
609. rx00874: JAZ[AT1G17380,AT1G19180,AT1G30135,AT1G48500,AT1G70700,AT1G72450,AT1G74950,AT2G34600,AT3G17860,AT3G43440,AT5G13220,AT5G20900] [cytoplasm] (s_JAZ_cyt_pa) => JAZ[AT1G17380,AT1G19180,AT1G30135,AT1G48500,AT1G70700,AT1G72450,AT1G74950,AT2G34600,AT3G17860,AT3G43440,AT5G13220,AT5G20900] [cytoplasm] (s_JAZ_cyt_p)
   modifier: JAM[AT1G01260,AT2G46510,AT4G16430] [cytoplasm] (s_JAM_cyt_pa)
   note:bHLH003, bHLH013 and bHLH017 are new targets of JAZ repressors
610. rx00687 (non-covalent binding): VPg [cytoplasm] (s_VPg_cyt_p) + BCCP1[AT5G16390] => BCCP1|VPg
   note:To gain insights about the interaction between potyviral NIa and the host cell during infection, we constructed Tobacco etch virus (TEV, genus Potyvirus) infectious clones in which the VPg or the NIaPro domains of NIa were tagged with the affinity polypeptide Twin-Strep-tag and identified the host proteins targeted by the viral proteins by affinity purification followed by mass spectrometry analysis (AP-MS).
611. rx00538 (biochemical reaction): BD => BA [cytoplasm]
   modifier: AAO[AT1G04580,AT2G27150,AT5G20960] [cytoplasm]
   note:Here, we report that Arabidopsis siliques contain an enzymatic activity capable of converting BD to BA. We further show that at least some of this activity resides in a 145-kD protein, designated ARABIDOPSIS ALDEHYDE OXIDASE4 (AAO4) [...].
612. rx00875 (non-covalent binding): CIPK3[AT2G26980] + CBL2|Ca2+ => CBL2|CIPK3|Ca2+
   note:Three phylogenetically related CIPKs (CIPK3, CIPK9 and CIPK26; hereafter CIPK3/9/26) drew particular attention because of their interaction with CBL2 and CBL3 (hereafter CBL2/3) in the tonoplast23,24, where the CAX transporters reside. CBL2/3, CIPK3/9/26 and CAX1/3 showed overlapping mRNA expression patterns in both roots and leaves.We also found that a functional CBL–CIPK module required both CIPK kinase activity and its interaction with CBL
613. rx00634 (non-covalent binding): LOX[AT1G17420,AT1G55020,AT1G67560,AT1G72520,AT3G22400,AT3G45140,SOTUB03G034620.1.1] [cytoplasm] (s_LOX_cyt_p) + VPg [cytoplasm] (s_VPg_cyt_p) => LOX2|VPg
   note:VPg or the NIaPro domains of NIa were tagged with the affinity polypeptide Twin-Strep-tag and identified the host proteins targeted by the viral proteins by affinity purification followed by mass spectrometry analysis (AP-MS).
614. rx00507: (nothing) => MPK4,5[AT1G51660,AT3G21220] [cytoplasm] (s_MPK45_cyt_pa)
   modifier: MYC2[AT1G32640] [nucleus] (s_MYC2_nuc_pa)
   note:we have shown that MYC2 binds to the promoter of several important defense regulators, including PEPR1, MKK4, RIN4, and the second intron of ICS1. MYC2 positively regulates the expression of RIN4, MKK4, and ICS1; however, it negatively regulates the expression of PEPR1.
615. rx00688 (non-covalent binding): VPg [cytoplasm] (s_VPg_cyt_p) + GRF6[AT5G10450] => GRF6|VPg
   note:To gain insights about the interaction between potyviral NIa and the host cell during infection, we constructed Tobacco etch virus (TEV, genus Potyvirus) infectious clones in which the VPg or the NIaPro domains of NIa were tagged with the affinity polypeptide Twin-Strep-tag and identified the host proteins targeted by the viral proteins by affinity purification followed by mass spectrometry analysis (AP-MS).
616. rx00876 (non-covalent binding): CBL2|Ca2+ + CIPK9[AT1G01140] => CBL2|CIPK9|Ca2+
   note:Three phylogenetically related CIPKs (CIPK3, CIPK9 and CIPK26; hereafter CIPK3/9/26) drew particular attention because of their interaction with CBL2 and CBL3 (hereafter CBL2/3) in the tonoplast23,24, where the CAX transporters reside. CBL2/3, CIPK3/9/26 and CAX1/3 showed overlapping mRNA expression patterns in both roots and leaves.We also found that a functional CBL–CIPK module required both CIPK kinase activity and its interaction with CBL
617. rx00635 (non-covalent binding): VPg [cytoplasm] (s_VPg_cyt_p) + P1 => P1|VPg
   note:It is evident that P1 interacts with CI and also with VPg, NIa-Pro and CP
618. rx00508: (nothing) => RIN4[AT3G25070]
   modifier: MYC2[AT1G32640] [nucleus] (s_MYC2_nuc_pa)
   note:we have shown that MYC2 binds to the promoter of several important defense regulators, including PEPR1, MKK4, RIN4, and the second intron of ICS1. MYC2 positively regulates the expression of RIN4, MKK4, and ICS1; however, it negatively regulates the expression of PEPR1.
619. rx00689 (non-covalent binding): CAC2[AT5G35360] + VPg [cytoplasm] (s_VPg_cyt_p) => CAC2|VPg
   note:To gain insights about the interaction between potyviral NIa and the host cell during infection, we constructed Tobacco etch virus (TEV, genus Potyvirus) infectious clones in which the VPg or the NIaPro domains of NIa were tagged with the affinity polypeptide Twin-Strep-tag and identified the host proteins targeted by the viral proteins by affinity purification followed by mass spectrometry analysis (AP-MS).
620. rx00665 (non-covalent binding): clpP1[ATCG00670] + VPg [cytoplasm] (s_VPg_cyt_p) => CLPP1|VPg
   note:To gain insights about the interaction between potyviral NIa and the host cell during infection, we constructed Tobacco etch virus (TEV, genus Potyvirus) infectious clones in which the VPg or the NIaPro domains of NIa were tagged with the affinity polypeptide Twin-Strep-tag and identified the host proteins targeted by the viral proteins by affinity purification followed by mass spectrometry analysis (AP-MS).
621. rx00509: (nothing) => ICS[AT1G18870,AT1G74710]
   modifier: MYC2[AT1G32640] [nucleus] (s_MYC2_nuc_pa)
   note:we have shown that MYC2 binds to the promoter of several important defense regulators, including PEPR1, MKK4, RIN4, and the second intron of ICS1. MYC2 positively regulates the expression of RIN4, MKK4, and ICS1; however, it negatively regulates the expression of PEPR1.
622. rx00877: JAM[AT1G01260,AT2G46510,AT4G16430] [cytoplasm] (s_JAM_cyt_pa) => JAM[AT1G01260,AT2G46510,AT4G16430] [cytoplasm] (s_JAM_cyt_p)
   modifier: MYC2[AT1G32640] [cytoplasm]
   note:bHLH003, bHLH013 and bHLH017 are mainly nuclear proteins and bind DNA with similar specificity to that of MYC2, MYC3 and MYC4, but lack a conserved activation domain, suggesting that repression is achieved by competition for the same cis-regulatory elements
623. rx00878 (non-covalent binding): CIPK26[AT5G21326] + CBL2|Ca2+ => CBL2|CIPK26|Ca2+
   note:Three phylogenetically related CIPKs (CIPK3, CIPK9 and CIPK26; hereafter CIPK3/9/26) drew particular attention because of their interaction with CBL2 and CBL3 (hereafter CBL2/3) in the tonoplast23,24, where the CAX transporters reside. CBL2/3, CIPK3/9/26 and CAX1/3 showed overlapping mRNA expression patterns in both roots and leaves.We also found that a functional CBL–CIPK module required both CIPK kinase activity and its interaction with CBL
624. rx00690 (non-covalent binding): VPg [cytoplasm] (s_VPg_cyt_p) + GST[AT1G02920,AT1G02930,AT1G17170,AT2G02930,AT2G47730,AT4G02520] [cytoplasm] (s_GST_cyt_p) => GSTF2|VPg
   note:To gain insights about the interaction between potyviral NIa and the host cell during infection, we constructed Tobacco etch virus (TEV, genus Potyvirus) infectious clones in which the VPg or the NIaPro domains of NIa were tagged with the affinity polypeptide Twin-Strep-tag and identified the host proteins targeted by the viral proteins by affinity purification followed by mass spectrometry analysis (AP-MS).
625. rx00510: (nothing) => PEPR[AT1G17750,AT1G73080]
   modifier: MYC2[AT1G32640] [nucleus] (s_MYC2_nuc_pa)
   note:we have shown that MYC2 binds to the promoter of several important defense regulators, including PEPR1, MKK4, RIN4, and the second intron of ICS1. MYC2 positively regulates the expression of RIN4, MKK4, and ICS1; however, it negatively regulates the expression of PEPR1.